Genetic variants in the mTOR pathway and interaction with body size and weight gain on breast cancer risk in African-American and European-American women.
Genetic variants in the mTOR pathway and interaction with body size and weight gain on breast cancer risk in African-American and European-American women. Ting-Yuan David Cheng, et al. Cancer Causes Control. ;27(8):965-976. PMC4958603, Fig. 1

Overview of the mTOR pathwayAbbreviations: 4E-BP1, 4E-binding protein-1; eIF-4E, eukaryotic initiation factor-4E; EGFR, epidermal growth factor receptor; ER, estrogen receptor; HER2, receptor tyrosine-protein kinase erbB-2; IGF-R1, insulin-like growth factor 1 receptor; IRS, insulin receptor substrate; PRAS40, proline-rich Akt substrate 40 kDa; PTEN, phosphatase and tensin homolog; S6, 40S ribosomal protein; S6K1, S6 kinase 1
